Reaction: GDP-4-dehydro-alpha-D-rhamnose (MNXM1104155) + NAD(P)H (MNXM162231) = NAD(P) (MNXM137) + GDP-alpha-D-rhamnose (MNXM1829)
Not balanced or not checked.
Compounds:
- GDP-4-dehydro-alpha-D-rhamnose (MNXM1104155; chebi:57964), C16H21N5O15P2, charge -2, SMILES C[C@H]1O[C@H](OP(=O)([O-])OP(=O)([O-])OC[C@H]2O[C@@H](N3C=NC4=C3N=C(N)NC4=O)[C@H](O)[C@@H]2O)[C@@H](O)[C@@H](O)C1=O
- NAD(P)H (MNXM162231; metacycM:NADH-P-OR-NOP), C21H26N7O14P2*, charge -2, SMILES [*]O[C@@H]1[C@H](O)[C@@H](COP(=O)([O-])OP(=O)([O-])OC[C@H]2O[C@@H](N3C=CCC(C(N)=O)=C3)[C@H](O)[C@@H]2O)O[C@H]1N1C=NC2=C1N=CN=C2N
- NAD(P) (MNXM137; metacycM:NAD-P-OR-NOP), C21H25N7O14P2*, charge -1, SMILES [*]O[C@@H]1[C@H](O)[C@@H](COP(=O)([O-])OP(=O)([O-])OC[C@H]2O[C@@H]([N+]3=CC=CC(C(N)=O)=C3)[C@H](O)[C@@H]2O)O[C@H]1N1C=NC2=C(N)N=CN=C21
- GDP-alpha-D-rhamnose (MNXM1829; chebi:58224), C16H23N5O15P2, charge -2, SMILES C[C@H]1O[C@H](OP(=O)([O-])OP(=O)([O-])OC[C@H]2O[C@@H](N3C=NC4=C3N=C(N)NC4=O)[C@H](O)[C@@H]2O)[C@@H](O)[C@@H](O)[C@@H]1O

The same reaction in each source database:
- MetaCyc: GDP-alpha-D-rhamnose + NAD(P)+ <= GDP-4-dehydro-alpha-D-rhamnose + NAD(P)H + H+
- ModelSEED: GDP-D-rhamnose + NAD-P-OR-NOP = H+ + GDP-4-dehydro-D-rhamnose + NADH-P-OR-NOP

Names: GDP-4-keto-D-rhamnose reductase; GDP-4-DEHYDRO-D-RHAMNOSE-REDUCTASE-RXN.c; GDP-4-dehydro-D-rhamnose reductase; GDP-4-keto-6-deoxy-D-mannose reductase; GDP-6-deoxy-D-mannose:NAD(P)+ 4-oxidoreductase; guanosine diphosphate-4-keto-D-rhamnose reductase; GDP-4-dehydro-6-deoxy-D-mannose reductase
EC numbers: 1.1.1.187 (GDP-4-dehydro-D-rhamnose reductase); 1.1.1.281 (GDP-4-dehydro-6-deoxy-D-mannose reductase)
Source identifiers: MetaCyc GDP-4-DEHYDRO-D-RHAMNOSE-REDUCTASE-RXN, ModelSEED rxn16882
MetaNetX MNXR115910
